Organism: Tolumonas auensis (strain DSM 9187 / NBRC 110442 / TA 4)

Sub-pathway: (S)-dihydroorotate from bicarbonate
Step 2 of 3: Aspartate carbamoyltransferase catalytic subunit, gene pyrB (Tola_2803), UniProt C4LBX2, EC 2.1.3.2
  carbamoyl phosphate + L-aspartate = N-carbamoyl-L-aspartate + phosphate + H(+) [RHEA:20013]
  Function: Catalyzes the condensation of carbamoyl phosphate and aspartate to form carbamoyl aspartate and inorganic phosphate, the committed step in the de novo pyrimidine nucleotide biosynthesis pathway.
  Evidence for the pathway: by sequence model

Sub-pathway: UMP from orotate
Step 2 of 2: Orotidine 5'-phosphate decarboxylase, gene pyrF (Tola_1553), UniProt C4LEZ7, EC 4.1.1.23
  orotidine 5'-phosphate + H(+) = UMP + CO2 [RHEA:11596]
  Function: Catalyzes the decarboxylation of orotidine 5'-monophosphate (OMP) to uridine 5'-monophosphate (UMP).
  Evidence for the pathway: by sequence model

Pathway: UMP biosynthesis via de novo pathway (pyrimidine metabolism) in Tolumonas auensis (strain DSM 9187 / NBRC 110442 / TA 4).
